BDCA2/FcERIG Complex Signals through a Novel BCR-Like Pathway in Human Plasmacytoid Dendritic Cells.
BDCA2/FcɛRIγ Complex Signals through a Novel BCR-Like Pathway in Human Plasmacytoid Dendritic Cells. Wei Cao, et al. PLoS Biol. 2007 Oct;5(10):e248. PMC1971124, Figure 4

The schematic cascades that are involved in receptor proximal signaling (solid arrows) and those leading to NF-κB activation (dotted lines) are shown.

Candidate Homo sapiens genes, from OCR of the figure and alias matching: PDC, BCR, BLK, LYN, FYN, LCK, SYK, ZAP70, BLNK, LAT, CARD9
